HTR2B-Mediated Endothelial Protection: Modulating Ferroptosis via the PI3K/AKT Signaling Pathway in Atherosclerosis
HTR2B-Mediated Endothelial Protection: Modulating Ferroptosis via the PI3K/AKT Signaling Pathway in Atherosclerosis. Delin Li, et al. Cardiovasc Ther. 2025;2025(NA). PMC12513789, F7

HTR2B improves AS by inhibiting HCAEC ferroptosis through the PI3K/AKT pathway

Text mining of the figure suggests these Homo sapiens genes: SLC7A11, HTR2B, GPX4
Text mining of the figure suggests these Mus musculus genes: Slc7a11, Htr2b, Gpx4, oh
